Curated chemical-gene interactions, Comparative Toxicogenomics Database
Organism: Homo sapiens

The compound binds to protein:
- OPRM1 (PMID 21978284)

Interactions in context:
- [the compound binds to OPRM1 protein] which results in increased phosphorylation of MAPK1 protein (PMID 21978284)
- [the compound binds to OPRM1 protein] which results in increased phosphorylation of MAPK3 protein (PMID 21978284)

Compound: Dmt-NMe-Ala-Aba-Gly-NH2 (MeSH C569763)
